Candidate Homo sapiens genes, from OCR of the figure and alias matching: FGF2, BMP4, BMP2, BMP7, HLA-G

Caption: The opposing roles of FGF2 and BMP4 in directing TB formation from epiblast type ES cells and iPS cells and the need to exclude FGF2 from the growth medium to minimize the co-induction of mesoderm and endoderm. Also indicated are the potential values of including low molecular weight pharmaceutical agents that block activin A (INHBA) and FGF2 signaling to support BMP4-directed differentiation to TB. Whereas FGF2 and conditioned medium (CM) from mouse embryonic fibroblasts, which contains activin A and other growth factors, enable maintenance of the pluripotent state of epiESC (top left), adding high concentrations of BMP4 leads to TB differentiation and possibly also some endoderm and mesoderm differentiation (bottom left). We argue that when BMP4 is present with FGF2 the extent of emergence of TB will depend on the relative concentrations of the two growth factors. By contrast, a defined medium supplemented with BMP4, FGF2 and activin A appears mainly to generate endoderm (upper right). However, the same defined medium formulated for minimal activin A signaling gives rise predominantly to mesoderm (lower right). Addition of BMP4 but minimizing FGF2 contribution to signaling either by excluding it from the culture medium or blocking MEK1/2 signaling, strongly favors TB formation, as does the inhibition of the activin A-mediated SMAD2/3 pathway (triad cluster in center). Blocking signaling through both the SMAD2/3 and MEK1/2 pathways in the presence of BMP4 will most likely provide optimal, unidirectional differentiation towards TB and the HLAG+ /cytoTB and CG+/syncytioTB sublineages (dashed circle in center)
Paper: Model systems for studying trophoblast differentiation from human pluripotent stem cells. Toshihiko Ezashi, et al. Cell Tissue Res. 2012 Sep;349(3):809-824. PMC3429771, Fig. 5
Pathway figure: Opposing roles of FGF2 and BMP4 in directing TB formation from epiblast type ES cells and iPS cells and the need to exclude FGF2 from the growth medium to minimize the co-induction of mesoderm and endoderm
